Organism: Bacillus subtilis 168
Source: DBTBS 4.1

Genes
Genes Synonyms Direction Genome position Function COG ID
galK ipa-35d - 3920638..3921810 COG0153G
galT ipa-36d - 3919093..3920634 COG4468G

Operon evidence: Genome analysis
Reference: Presecan E, et al. (1997)

Promoters

Binding factor Regulation Location Absolute position Binding seq.(cis-element) Experimental evidence
CcpA Negative ND 3920402..3920424 CGAATGGAAGCGGATACAGATAC Miwa Y, et al. (2000): RG

Terminator

Terminator sequence Absolute position Position from stop codon Free energy [kcal/mol] Downstream of
CAAAAGCCTCAACCGCTAGGGTTGAGGCTTTTTCGATTTTTA
     >>>>>>>>>     <<<<<<<<<
3919084..3919106
-13..9
-18.4
galT

Regulated operon: galKT
